Relations of Homo sapiens H3C6 in PhosphoSitePlus, through Pathway Commons

H3C6 has its phosphorylation controlled by AKT1 [PMID 19363025, 20860994, 22158034, 23186163, 24719451, 25553095 and 3 more]; AKT2 [PMID 6281254, 10856237, 10911985, 10949293, 11314006, 11441012 and 188 more]; AURKA [PMID 6281254, 10856237, 10911985, 10949293, 11314006, 11784863 and 165 more]; AURKB [PMID 6281254, 10856237, 10911985, 10949293, 11314006, 11441012 and 191 more]; AURKC [PMID 6281254, 10856237, 10911985, 10949293, 11314006, 11784863 and 165 more]; CDK8 [PMID 6281254, 10856237, 10911985, 10949293, 11314006, 11784863 and 165 more]; CHEK1 [PMID 18066052, 18243098, 19407812, 20860994, 20948546, 21357687 and 11 more]; CHUK [PMID 6281254, 10856237, 10911985, 10949293, 11314006, 11784863 and 165 more]; HASPIN [PMID 15681610, 15846065, 17084365, 17644761, 17938195, 18617507 and 14 more]; IGF1R [PMID 19783980, 21156283, 21253578, 23312004, 25553095, 26175159 and 3 more]; JAK1 [PMID 19783980, 21156283, 21253578, 23312004, 25553095, 26175159 and 3 more]; JAK2 [PMID 19783980, 21156283, 21253578, 23312004, 25553095, 26175159 and 3 more]; MAP3K20 [PMID 11441012, 12082625, 12686604, 15010460, 15681610, 15684425 and 37 more]; PAK1 [PMID 6281254, 10856237, 10911985, 10949293, 11314006, 11784863 and 165 more]; PBK [PMID 6281254, 10856237, 10911985, 10949293, 11314006, 11784863 and 165 more]; PIM1 [PMID 6281254, 10856237, 10911985, 10949293, 11314006, 11784863 and 165 more]; PKM [PMID 18066052, 18243098, 19407812, 20860994, 20948546, 21357687 and 11 more]; PKN1 [PMID 18066052, 18243098, 19407812, 20860994, 20948546, 21357687 and 11 more]; PRKCA [PMID 20190764, 20228790, 25482560, 25553095, 28784805]; PRKCB [PMID 20190764, 20228790, 25482560, 25553095, 28784805]; PRKCD [PMID 19363025, 20860994, 22158034, 23186163, 24719451, 25553095 and 3 more]; PRKCQ [PMID 6281254, 10856237, 10911985, 10949293, 11314006, 11784863 and 165 more]; ROCK1 [PMID 6281254, 10856237, 10911985, 10949293, 11314006, 11441012 and 183 more]; RPS6KA3 [PMID 6281254, 10856237, 10911985, 10949293, 11314006, 11784863 and 165 more]; RPS6KA4 [PMID 11441012, 12082625, 12686604, 15010460, 15681610, 15684425 and 37 more].
H3C6 has its phosphorylation controlled by RPS6KA5 [PMID 6281254, 10856237, 10911985, 10949293, 11314006, 11441012 and 183 more]; TGM2 [PMID 6281254, 10856237, 10911985, 10949293, 11314006, 11441012 and 183 more]; TLK1 [PMID 6281254, 10856237, 10911985, 10949293, 11314006, 11784863 and 165 more]; TRPM6 [PMID 15681610, 15846065, 17084365, 17644761, 17938195, 18617507 and 16 more]; VRK1 [PMID 6281254, 10856237, 10911985, 10949293, 11314006, 11784863 and 173 more].
H3C6 has its state changed by PKN1 [PMID 16079795, 16603238, 18066052, 18243098, 19407812, 20860994 and 13 more].